Curated chemical-gene interactions, Comparative Toxicogenomics Database (part 2 of 2)
Organism: Homo sapiens

- [the compound co-treated with calfactant] results in increased expression of RPS27 protein (PMID 23026733)
- [the compound co-treated with calfactant] results in decreased expression of RSU1 protein (PMID 23026733)
- [the compound co-treated with calfactant] results in increased expression of SELE mRNA (PMID 23026733)
- [the compound co-treated with 6-hydroxy-2,5,7,8-tetramethylchroman-2-carboxylic acid] affects the expression of SERPINE1 mRNA (PMID 25790727)
- [the compound co-treated with 6-hydroxy-2,5,7,8-tetramethylchroman-2-carboxylic acid] results in decreased expression of SERPINE1 mRNA (PMID 25790727)
- [the compound co-treated with calfactant] results in decreased expression of SFXN1 protein (PMID 23026733)
- 3-methyladenine inhibits the reaction [the compound results in decreased expression of SLC7A11 protein] (PMID 39033796)
- ferrostatin-1 inhibits the reaction [the compound results in decreased expression of SLC7A11 protein] (PMID 39033796)
- Sirolimus inhibits the reaction [the compound results in decreased expression of SLC7A11 protein] (PMID 39033796)
- [Aluminum Oxide co-treated with the compound] inhibits the reaction [Lipopolysaccharides results in increased secretion of SPP1 protein] (PMID 25216247)
- Aluminum Oxide inhibits the reaction [the compound results in increased secretion of SPP1 protein] (PMID 25216247)
- [the compound co-treated with calfactant] results in decreased expression of SRI protein (PMID 23026733)
- [the compound co-treated with calfactant] results in increased expression of SRPRB protein (PMID 23026733)
- [the compound co-treated with calfactant] results in decreased expression of STK10 protein (PMID 23026733)
- [the compound co-treated with calfactant] results in increased expression of SUMF2 protein (PMID 23026733)
- 3-methyladenine inhibits the reaction [the compound results in decreased expression of TFAM protein] (PMID 39033796)
- [Sirolimus co-treated with the compound] results in decreased expression of TFAM protein (PMID 39033796)
- the compound promotes the reaction [TLR2 protein results in increased secretion of TNF protein] (PMID 23266719)
- [[Poly I-C binds to and results in increased activity of TLR3 protein] which co-treated with the compound] results in increased secretion of TNF protein (PMID 23266719)
- the compound promotes the reaction [[K-12 lipopolysaccharide binds to and results in increased activity of TLR4 protein] which results in increased secretion of TNF protein] (PMID 23266719)
- the compound promotes the reaction [[lipopolysaccharide, E coli O55-B5 binds to and results in increased activity of TLR4 protein] which results in increased secretion of TNF protein] (PMID 23266719)
- the compound promotes the reaction [TLR5 protein results in increased secretion of TNF protein] (PMID 23266719)
- Aluminum Oxide inhibits the reaction [the compound results in increased secretion of TNF protein] (PMID 25216247)
- Lipopolysaccharides promotes the reaction [the compound results in increased expression of TNF protein] (PMID 27475286)
- the compound results in decreased expression of and results in increased phosphorylation of TP53 protein (PMID 23634900)
- [the compound co-treated with calfactant] results in increased expression of UBA3 protein (PMID 23026733)
- [the compound co-treated with calfactant] results in decreased expression of VARS1 protein (PMID 23026733)
- [the compound co-treated with calfactant] results in increased expression of WDFY3 protein (PMID 23026733)
- [the compound co-treated with calfactant] results in increased expression of YWHAQ protein (PMID 23026733)

Effects on cell and tissue processes:
- ferrostatin-1 inhibits the reaction [the compound results in increased apoptotic process], in Lung, Cell Line, Tumor (PMID 39033796)
- the compound results in increased apoptotic process, in Lung, Cell Line, Tumor (PMID 39033796)
- the compound affects ATP metabolic process, in Lung, Cell Line, Tumor (PMID 39033796)
- [the compound affects ATP metabolic process] which results in decreased abundance of Adenosine Triphosphate, in Lung, Cell Line, Tumor (PMID 39033796)
- PPARGC1A protein inhibits the reaction [[the compound affects ATP metabolic process] which results in decreased abundance of Adenosine Triphosphate], in Lung, Cell Line, Tumor (PMID 39033796)
- the compound results in decreased C-5 methylation of cytosine, in Respiratory Mucosa, Cell Line (PMID 30990028)
- the compound results in increased cell-cell adhesion in response to extracellular stimulus, in Human Umbilical Vein Endothelial Cells (PMID 30802478)
- [gambogic acid co-treated with the compound] results in increased cell death, in MCF-7 Cells (PMID 25220893)
- the compound analog results in increased cell death, in Lung, Epithelial Cells, Cell Line (PMID 26370214)
- [gambogic acid co-treated with the compound] results in decreased cell growth, in MCF-7 Cells (PMID 25220893)
- [gambogic acid co-treated with the compound] results in decreased cell growth, in Pancreas, Cell Line, Tumor (PMID 25220893)
- the compound analog results in decreased cell growth, in Hep G2 Cells (PMID 30138652)
- the compound results in decreased cell growth, in Hep G2 Cells (PMID 30138652)
- the compound affects cellular calcium ion homeostasis, in Hep G2 Cells, Endoplasmic Reticulum (PMID 32493873)
- the compound affects cellular calcium ion homeostasis, in Hep G2 Cells, Mitochondria (PMID 32493873)
- the compound affects cellular calcium ion homeostasis, in Bronchi, Cell Line, Endoplasmic Reticulum (PMID 32493873)
- the compound affects cellular calcium ion homeostasis, in Bronchi, Cell Line, Mitochondria (PMID 32493873)
- 4-phenylbutyric acid inhibits the reaction [the compound results in decreased cellular metabolic process], in Hep G2 Cells (PMID 32493873)
- 4-phenylbutyric acid inhibits the reaction [the compound results in decreased cellular metabolic process], in Bronchi, Cell Line (PMID 32493873)
- the compound affects cellular metabolic process, in THP-1 Cells (PMID 32649966)
- the compound results in decreased cellular metabolic process, in Hep G2 Cells (PMID 32493873)
- the compound results in decreased cellular metabolic process, in Bronchi, Cell Line (PMID 32493873)
- the compound results in decreased cellular metabolic process, in Lung, Cell Line, Tumor (PMID 39033796)
- [gambogic acid co-treated with the compound] results in increased cellular response to DNA damage stimulus, in Pancreas, Cell Line, Tumor (PMID 25220893)
- [gambogic acid co-treated with the compound] results in increased cellular response to DNA damage stimulus, in MCF-7 Cells (PMID 25220893)
- the compound results in increased cellular response to DNA damage stimulus, in Hep G2 Cells (PMID 24121055)
- ATG5 protein affects the reaction [[the compound results in increased detection of oxidative stress] which results in increased abundance of Malondialdehyde], in Lung, Cell Line, Tumor, Intracellular Space (PMID 39033796)
- ATG5 protein affects the reaction [[the compound results in increased detection of oxidative stress] which results in increased abundance of Reactive Oxygen Species], in Lung, Cell Line, Tumor, Intracellular Space (PMID 39033796)
- ferrostatin-1 inhibits the reaction [[the compound results in increased detection of oxidative stress] which results in decreased abundance of Glutathione], in Lung, Cell Line, Tumor, Intracellular Space (PMID 39033796)
- ferrostatin-1 inhibits the reaction [[the compound results in increased detection of oxidative stress] which results in increased abundance of Malondialdehyde], in Lung, Cell Line, Tumor, Intracellular Space (PMID 39033796)
- the compound results in increased detection of oxidative stress, in Lung, Cell Line, Tumor (PMID 39033796)
- [the compound results in increased detection of oxidative stress] which results in decreased abundance of Glutathione, in Lung, Cell Line, Tumor, Intracellular Space (PMID 39033796)
- [the compound results in increased detection of oxidative stress] which results in increased abundance of Malondialdehyde, in Lung, Cell Line, Tumor, Intracellular Space (PMID 39033796)
- [the compound results in increased detection of oxidative stress] which results in increased abundance of Reactive Oxygen Species, in Lung, Cell Line, Tumor, Intracellular Space (PMID 39033796)
- PPARGC1A protein inhibits the reaction [[the compound results in increased detection of oxidative stress] which results in decreased abundance of Glutathione], in Lung, Cell Line, Tumor, Intracellular Space (PMID 39033796)
- PPARGC1A protein inhibits the reaction [[the compound results in increased detection of oxidative stress] which results in increased abundance of Malondialdehyde], in Lung, Cell Line, Tumor, Intracellular Space (PMID 39033796)
- PPARGC1A protein inhibits the reaction [[the compound results in increased detection of oxidative stress] which results in increased abundance of Reactive Oxygen Species], in Lung, Cell Line, Tumor, Intracellular Space (PMID 39033796)
- the compound results in increased DNA methylation on cytosine within a CG sequence, in Bronchi, Epithelial Cells, Cell Line (PMID 32062310)
- [the compound results in increased positive regulation of angiogenesis] which results in increased endothelial tube morphogenesis, in Human Umbilical Vein Endothelial Cells (PMID 23634900)
- the compound results in increased glutathione metabolic process, in Aorta, Muscle, Smooth, Vascular, Myocytes, Smooth Muscle, Cells, Cultured (PMID 31047983)
- [the compound results in increased glutathione metabolic process] which results in decreased abundance of Glutathione, in Aorta, Muscle, Smooth, Vascular, Myocytes, Smooth Muscle, Cells, Cultured (PMID 31047983)
- the compound affects leukotriene metabolic process, in Macrophages, Cells, Cultured (PMID 39688681)
- [the compound affects leukotriene metabolic process] which results in increased secretion of Leukotriene B4, in Macrophages, Cells, Cultured (PMID 39688681)
- SPI1 protein affects the reaction [[the compound affects leukotriene metabolic process] which results in increased secretion of Leukotriene B4], in Macrophages, Cells, Cultured (PMID 39688681)
- 2-chloro-5-nitrobenzanilide inhibits the reaction [the compound results in increased lipid droplet formation], in THP-1 Cells (PMID 32649966)
- Ammonium Chloride promotes the reaction [the compound analog results in increased lipid droplet formation], in Hep G2 Cells (PMID 30138652)
- Ammonium Chloride promotes the reaction [the compound results in increased lipid droplet formation], in Hep G2 Cells (PMID 30138652)
- the compound analog results in increased lipid droplet formation, in Hep G2 Cells (PMID 30138652)
- the compound results in increased lipid droplet formation, in Hep G2 Cells (PMID 30138652)
- the compound results in increased lipid droplet formation, in THP-1 Cells (PMID 32649966)
- PPARG protein affects the reaction [the compound results in increased lipid droplet formation], in THP-1 Cells (PMID 32649966)
- the compound analog results in decreased lysosome organization, in Hep G2 Cells (PMID 30138652)
- the compound results in decreased lysosome organization, in Hep G2 Cells (PMID 30138652)
- the compound affects negative regulation of ATP biosynthetic process, in Bronchi, Epithelial Cells, Cell Line (PMID 24389112)
- the compound results in increased negative regulation of cell population proliferation, in Lung, A549 Cells (PMID 22271384)
- the compound results in increased negative regulation of cell population proliferation, in Aorta, Muscle, Smooth, Vascular, Myocytes, Smooth Muscle, Cells, Cultured (PMID 31047983)
- the compound results in increased positive regulation of angiogenesis, in Bronchioles, Epithelial Cells, Cell Line (PMID 23634900)
- Dexamethasone promotes the reaction [the compound results in increased positive regulation of apoptotic process], in HeLa Cells (PMID 19760634)
- Etoposide promotes the reaction [the compound results in increased positive regulation of apoptotic process], in HeLa Cells (PMID 19760634)
- the compound results in increased positive regulation of apoptotic process, in Embryo, Mammalian, Lung, Fibroblasts, Cell Line (PMID 28673683)
- the compound results in increased positive regulation of apoptotic process, in HeLa Cells (PMID 19760634)
- [Aluminum Oxide co-treated with the compound] results in increased positive regulation of cell death, in Monocytes, Cell Line, Tumor (PMID 25216247)
- [EGF protein binds to the compound] which results in increased positive regulation of cell death, in Pancreas, Cell Line, Tumor (PMID 22147491)
- HSP90AB1 protein inhibits the reaction [the compound results in increased positive regulation of cell death], in Embryo, Mammalian, Lung, Fibroblasts, Cell Line (PMID 28673683)
- HSP90AB1 protein inhibits the reaction [the compound results in increased positive regulation of cell death], in Keratinocytes, Cell Line (PMID 28673683)
- the compound results in decreased positive regulation of cell death, in Keratinocytes, Cell Line (PMID 28673683)
- the compound results in decreased positive regulation of cell death, in Nasopharynx, Epithelium, Cell Line, Transformed (PMID 28673683)
- the compound results in decreased positive regulation of cell death, in Mesenchymal Stem Cells, Cell Line (PMID 28673683)
- the compound results in decreased positive regulation of cell death, in Mammary Glands, Human, Cell Line, Tumor (PMID 28673683)
- the compound results in decreased positive regulation of cell death, in HEK293 Cells (PMID 28673683)
- the compound results in decreased positive regulation of cell death, in Hep G2 Cells (PMID 28673683)
- the compound results in increased positive regulation of cell death, in Monocytes, Cell Line, Tumor (PMID 25216247)
- the compound results in increased positive regulation of cell death, in Human Umbilical Vein Endothelial Cells, Cells, Cultured (PMID 25790727)
- the compound results in increased positive regulation of cell death, in Monocytes, Cell Line (PMID 24760326)
- the compound results in increased positive regulation of cell death, in Lung, A549 Cells (PMID 22271384)
- the compound results in increased positive regulation of cell death, in Macrophages, Cells, Cultured (PMID 29348435)
- Y 27632 inhibits the reaction [the compound results in increased positive regulation of cell death], in Monocytes, Cell Line (PMID 24760326)
- the compound results in increased positive regulation of cell-matrix adhesion, in Monocytes, Cell Line (PMID 27475286)
- the compound results in increased positive regulation of cell migration, in Bronchioles, Epithelial Cells, Cell Line (PMID 23634900)
- [the compound co-treated with Nitrogen] results in increased positive regulation of cell population proliferation, in Bronchioles, Epithelial Cells, Cell Line, Transformed (PMID 25797581)
- the compound results in decreased positive regulation of cell population proliferation, in Embryo, Mammalian, Lung, Fibroblasts, Cell Line (PMID 28673683)
- the compound results in decreased positive regulation of cell population proliferation, in Keratinocytes, Cell Line (PMID 28673683)
- the compound results in increased positive regulation of cell population proliferation, in Bronchioles, Epithelial Cells, Cell Line, Transformed (PMID 25797581)
- the compound results in increased positive regulation of cell population proliferation, in Bronchioles, Epithelial Cells, Cell Line (PMID 23634900)
- the compound results in increased positive regulation of chemokine production, in Macrophages, Cells, Cultured (PMID 29348435)
- [the compound results in increased positive regulation of chemokine production] which results in increased positive regulation of dendritic cell chemotaxis, in Macrophages, Cells, Cultured (PMID 29348435)
- the compound affects positive regulation of inflammatory response, in Bronchi, Epithelial Cells, Cell Line (PMID 24389112)
- [[Aluminum Oxide co-treated with the compound] co-treated with Lipopolysaccharides] results in increased positive regulation of interleukin-1 beta production, in Blood, Monocytes (PMID 25216247)
- [Aluminum Oxide co-treated with the compound] promotes the reaction [Lipopolysaccharides results in increased positive regulation of interleukin-1 beta production], in Blood, Monocytes (PMID 25216247)
- Aluminum Oxide promotes the reaction [the compound results in increased positive regulation of interleukin-1 beta production], in Monocytes, Cell Line, Tumor (PMID 25216247)
- [the compound co-treated with Lipopolysaccharides] results in increased positive regulation of interleukin-1 beta production, in Blood, Monocytes (PMID 25216247)
- the compound results in increased positive regulation of interleukin-1 beta production, in Monocytes, Cell Line, Tumor (PMID 25216247)
- Aluminum Oxide inhibits the reaction [the compound results in increased positive regulation of interleukin-6 production], in Monocytes, Cell Line, Tumor (PMID 25216247)
- the compound affects positive regulation of interleukin-6 production, in Bronchi, Epithelial Cells, Cell Line (PMID 24389112)
- the compound results in increased positive regulation of interleukin-6 production, in Monocytes, Cell Line, Tumor (PMID 25216247)
- the compound affects positive regulation of interleukin-8 production, in Bronchi, Epithelial Cells, Cell Line (PMID 24389112)
- 4-phenylbutyric acid inhibits the reaction [the compound results in increased positive regulation of lipid storage], in Aorta, Muscle, Smooth, Vascular, Myocytes, Smooth Muscle, Cells, Cultured (PMID 31047983)
- Acetylcysteine inhibits the reaction [the compound results in increased positive regulation of lipid storage], in Aorta, Muscle, Smooth, Vascular, Myocytes, Smooth Muscle, Cells, Cultured (PMID 31047983)
- dihydromyricetin inhibits the reaction [the compound results in increased positive regulation of lipid storage], in Aorta, Muscle, Smooth, Vascular, Myocytes, Smooth Muscle, Cells, Cultured (PMID 31047983)
- the compound results in increased positive regulation of lipid storage, in Aorta, Muscle, Smooth, Vascular, Myocytes, Smooth Muscle, Cells, Cultured (PMID 31047983)
- the compound results in increased positive regulation of mitochondrial depolarization, in Embryo, Mammalian, Lung, Fibroblasts, Cell Line (PMID 28673683)
- [the compound co-treated with Nitrogen] results in decreased positive regulation of mitotic cell cycle, in Bronchioles, Epithelial Cells, Cell Line, Transformed (PMID 25797581)
- the compound results in decreased positive regulation of mitotic cell cycle, in Bronchioles, Epithelial Cells, Cell Line, Transformed (PMID 25797581)
- the compound results in increased positive regulation of necrotic cell death, in Embryo, Mammalian, Lung, Fibroblasts, Cell Line (PMID 28673683)
- the compound results in increased positive regulation of NF-kappaB transcription factor activity, in Macrophages, Cells, Cultured (PMID 29348435)
- the compound results in increased positive regulation of peptidyl-tyrosine phosphorylation, in Bronchioles, Epithelial Cells, Cell Line, Transformed (PMID 25797581)
- the compound results in decreased positive regulation of protein refolding, in Embryo, Mammalian, Lung, Fibroblasts, Cell Line (PMID 28673683)
- the compound results in decreased positive regulation of protein refolding, in Keratinocytes, Cell Line (PMID 28673683)
- [the compound co-treated with Nitrogen] results in increased positive regulation of reactive oxygen species biosynthetic process, in Bronchioles, Epithelial Cells, Cell Line, Transformed (PMID 25797581)
- the compound results in increased positive regulation of reactive oxygen species biosynthetic process, in Bronchioles, Epithelial Cells, Cell Line, Transformed (PMID 25797581)
- the compound results in increased positive regulation of reactive oxygen species biosynthetic process, in Aorta, Muscle, Smooth, Vascular, Myocytes, Smooth Muscle, Cells, Cultured (PMID 31047983)
- the compound affects positive regulation of response to oxidative stress, in Bronchi, Epithelial Cells, Cell Line (PMID 24389112)
- Aluminum Oxide inhibits the reaction [the compound results in increased positive regulation of tumor necrosis factor production], in Monocytes, Cell Line, Tumor (PMID 25216247)
- the compound results in increased positive regulation of tumor necrosis factor production, in Monocytes, Cell Line, Tumor (PMID 25216247)
- the compound analog results in increased reactive oxygen species biosynthetic process, in Hep G2 Cells (PMID 30138652)
- the compound results in increased reactive oxygen species biosynthetic process, in Human Umbilical Vein Endothelial Cells (PMID 23148895, 30802478)
- the compound results in increased reactive oxygen species biosynthetic process, in Hep G2 Cells (PMID 30138652)
- the compound affects reactive oxygen species metabolic process, in Bronchi, Epithelial Cells, Cell Line (PMID 24389112)
- the compound affects reactive oxygen species metabolic process, in THP-1 Cells (PMID 32649966)
- [the compound affects reactive oxygen species metabolic process] which results in increased abundance of Reactive Oxygen Species, in THP-1 Cells (PMID 32649966)
- [gambogic acid co-treated with the compound] affects regulation of mitochondrial membrane potential, in MCF-7 Cells (PMID 25220893)
- [gambogic acid co-treated with the compound] affects regulation of mitochondrial membrane potential, in Pancreas, Cell Line, Tumor (PMID 25220893)
- the compound affects regulation of mitochondrial membrane potential, in Lung, Cell Line, Tumor, Mitochondria (PMID 39033796)
- PPARGC1A protein inhibits the reaction [the compound affects regulation of mitochondrial membrane potential], in Lung, Cell Line, Tumor, Mitochondria (PMID 39033796)
- the compound affects regulation of mitotic cell cycle, in Bronchi, Epithelial Cells, Cell Line (PMID 24389112)
- the compound affects RNA methylation, in Respiratory Mucosa, Cell Line (PMID 30990028)
- [the compound affects RNA methylation] which results in decreased abundance of N-methyladenosine, in Respiratory Mucosa, Cell Line (PMID 30990028)
- [the compound affects RNA methylation] which results in increased abundance of 5-hydroxymethylcytosine, in Respiratory Mucosa, Cell Line (PMID 30990028)

Compound: Nanotubes, Carbon (MeSH D037742)
